Organism: Homo sapiens

Ligands in cell-cell communication lists:
1. IL13 (Interleukin-13): listed by CellChatDB (via LIANA), CellPhoneDB v5, Cellinker (via LIANA), ICELLNET (via LIANA), ICELLNET v2, LIANA consensus, OmniPath ligrecextra; Signaling by Interleukin; ligand-receptor; Cytokine: type 1; PMID 9013879, 11278629, 12704343, 19586918
2. IL4 (Interleukin-4): listed by CellChatDB (via LIANA), CellPhoneDB v5, Cellinker (via LIANA), LIANA consensus, OmniPath ligrecextra; Signaling by Interleukin; ligand-receptor; PMID 19586918

Receptor: IL13RA1+IL4R